5-(2,4-dihydroxy-5-isopropylphenyl)-4-(4-morpholin-4-ylmethylphenyl)isoxazole-3-carboxylic acid ethylamide
Homo sapiens, Comparative Toxicogenomics Database, MeSH C528044

5-(2,4-dihydroxy-5-isopropylphenyl)-4-(4-morpholin-4-ylmethylphenyl)isoxazole-3-carboxylic acid ethylamide results in decreased expression of protein:
- ATP5F1B, CGN, EIF3I, FGF1, HSD17B10, HYOU1, ILF3, NQO1, PKM, SERPINH1, SUMO3 (PMID 31370342)
- AKT1, BRAF, CDC25C, EGFR, IGF1R, KIT, MET, PDGFRB (PMID 22810956)

5-(2,4-dihydroxy-5-isopropylphenyl)-4-(4-morpholin-4-ylmethylphenyl)isoxazole-3-carboxylic acid ethylamide results in increased expression of protein:
- AGR2, BRAF, EEF2, EML5, ESD, FARSB, GCFC2, HSPA1B, PALS2, PARP2, PPIA, PSAT1, PSMA1, RDX, VIL1, ZNF630, ZYG11B (PMID 31370342)

5-(2,4-dihydroxy-5-isopropylphenyl)-4-(4-morpholin-4-ylmethylphenyl)isoxazole-3-carboxylic acid ethylamide results in increased cleavage of protein:
- CASP3, PARP1 (PMID 22810956)

5-(2,4-dihydroxy-5-isopropylphenyl)-4-(4-morpholin-4-ylmethylphenyl)isoxazole-3-carboxylic acid ethylamide affects the phosphorylation of protein:
- NFKBIA (PMID 22810956)

Interactions in context:
- 5-(2,4-dihydroxy-5-isopropylphenyl)-4-(4-morpholin-4-ylmethylphenyl)isoxazole-3-carboxylic acid ethylamide inhibits the reaction [Benzo(a)pyrene results in increased expression of LAMP2 mRNA] (PMID 37390851)
- 5-(2,4-dihydroxy-5-isopropylphenyl)-4-(4-morpholin-4-ylmethylphenyl)isoxazole-3-carboxylic acid ethylamide inhibits the reaction [Benzo(a)pyrene results in increased expression of LAMP2 protein] (PMID 37390851)
- 5-(2,4-dihydroxy-5-isopropylphenyl)-4-(4-morpholin-4-ylmethylphenyl)isoxazole-3-carboxylic acid ethylamide results in decreased expression of and results in decreased phosphorylation of MAPK1 protein (PMID 22810956)
- 5-(2,4-dihydroxy-5-isopropylphenyl)-4-(4-morpholin-4-ylmethylphenyl)isoxazole-3-carboxylic acid ethylamide results in decreased expression of and results in decreased phosphorylation of MAPK3 protein (PMID 22810956)

Effects on cell and tissue processes:
- 5-(2,4-dihydroxy-5-isopropylphenyl)-4-(4-morpholin-4-ylmethylphenyl)isoxazole-3-carboxylic acid ethylamide results in decreased cellular metabolic process, in Bile Ducts, Cell Line, Tumor (PMID 22810956)
